UMP biosynthesis via de novo pathway in Brucella abortus (strain S19)

Class: Pyrimidine metabolism

Sub-pathway: (S)-dihydroorotate from bicarbonate
Step 1 of 3: Carbamoyl phosphate synthase small chain, gene carA (BAbS19_I14030), UniProt B2S6U9, EC 6.3.5.5
  hydrogencarbonate + L-glutamine + 2 ATP + H2O = carbamoyl phosphate + L-glutamate + 2 ADP + phosphate + 2 H(+) [RHEA:18633]
  L-glutamine + H2O = L-glutamate + NH4(+) [RHEA:15889]
  Function: Small subunit of the glutamine-dependent carbamoyl phosphate synthetase (CPSase). CPSase catalyzes the formation of carbamoyl phosphate from the ammonia moiety of glutamine, carbonate, and phosphate donated by ATP, constituting the first step of 2 biosynthetic pathways, one leading to arginine and/or urea and the other to pyrimidine nucleotides. The small subunit (glutamine amidotransferase) binds and cleaves glutamine to supply the large subunit with the substrate ammonia.
  Evidence for the pathway: by sequence model
Step 2 of 3: Aspartate carbamoyltransferase catalytic subunit, gene pyrB (BAbS19_II05990), UniProt B2SB57, EC 2.1.3.2
  carbamoyl phosphate + L-aspartate = N-carbamoyl-L-aspartate + phosphate + H(+) [RHEA:20013]
  Function: Catalyzes the condensation of carbamoyl phosphate and aspartate to form carbamoyl aspartate and inorganic phosphate, the committed step in the de novo pyrimidine nucleotide biosynthesis pathway.
  Evidence for the pathway: by sequence model

Sub-pathway: orotate from (S)-dihydroorotate (quinone route)
Step 1 of 1: Dihydroorotate dehydrogenase (quinone), gene pyrD (BAbS19_I03110), UniProt B2S953, EC 1.3.5.2
  (S)-dihydroorotate + a quinone = orotate + a quinol [RHEA:30187]
  Cofactors: FMN
  Location: Cell membrane; Peripheral membrane protein
  Evidence for the pathway: by sequence model

Sub-pathway: UMP from orotate
Step 1 of 2: Orotate phosphoribosyltransferase, gene pyrE (BAbS19_I06300), UniProt B2SAD1, EC 2.4.2.10
  orotidine 5'-phosphate + diphosphate = orotate + 5-phospho-alpha-D-ribose 1-diphosphate [RHEA:10380]
  Cofactors: Mg(2+)
  Function: Catalyzes the transfer of a ribosyl phosphate group from 5-phosphoribose 1-diphosphate to orotate, leading to the formation of orotidine monophosphate (OMP).
  Evidence for the pathway: by sequence model
Step 2 of 2: Orotidine 5'-phosphate decarboxylase, gene pyrF (BAbS19_I19940), UniProt B2S9C4, EC 4.1.1.23
  orotidine 5'-phosphate + H(+) = UMP + CO2 [RHEA:11596]
  Evidence for the pathway: by sequence model
